MCRS1
Type: protein
Organism: Homo sapiens
Identifier: Q96EZ8
Protein name: Microspherule protein 1

Curated causal relations that act on it:
1. AURKA (Aurora kinase A) up-regulates the activity of MCRS1 by phosphorylation at Ser36 (AGQKRASsQALGTIP).
  Evidence (PMID 27192185; Homo sapiens): We conclude that Aurora-A phosphorylates MCRS1 on Ser35/36 specifically during mitosis.